Proposed regulatory network directing Dll1 expression in the tailbud and presomitic mesoderm
WNT signaling, in synergy with T/TBX6, controls Notch signaling by regulating Dll1 expression in the presomitic mesoderm of mouse embryos. Michael Hofmann, et al. Genes Dev. 2004 Nov 15;18(22):2712-2717. PMC528888, Figure 5

Proposed regulatory network directing Dll1 expression in the tailbud and presomitic mesoderm. WNT signals induce mesoderm formation and Brachyury expression, whose function is essential for migration of mesodermal cells through the primitive streak. T acts upstream of Tbx6, potentially as direct activator, and Tbx6 is required to maintain paraxial mesoderm. Both T and Tbx6 regulate Dll1 in the tailbud and in the presomitic mesoderm, respectively. WNT signals acting through the canonical Wnt pathway control Dll1 expression in the paraxial mesoderm synergistically with TBX6. (Bold arrows) Proven direct regulation; (dashed arrows) genetically upstream.

Text mining of the figure suggests these Homo sapiens genes: WNT7A, TBX6, WNT2, WNT9B, WNT10A, WNT11, WNT3A, WNT5A, WNT6, WNT7B, WNT16, WNT8A, WNT8B, WNT4, WNT5B, WNT9A, WNT3, WNT2B, WNT1, WNT10B
